Candidate Homo sapiens genes, from OCR of the figure and alias matching: GSK3B, APC, CTNNB1, LRP6, LRP5
Candidate Mus musculus genes, from OCR of the figure and alias matching: Gsk3b, Apc, Ctnnb1, Lrp6, Lrp5

Caption: A schematic illustration of the canonical Wnt signal transduction cascade. Panel (A), in the absence of Wnt ligand, a destruction complex consisting of AXIN, APC, GSK3-β and CK1 resides in the cytosol. β-catenin is phosphorylated by CK1 and GSK3-β and targeted for degradation by the proteosomal machinery; Panel (B), with Wnt stimulation, some components of protein complex dislocate from the cytosol to the plasma membrane. The destruction complex falls apart and β-catenin is stabilized. Dvl is also recruited to the membrane and binds to Fz and Axin which is bound to phosphorylated LRP5/6. Stablized β-catenin is translocated to the nucleus where it associates to LEF/TCF transcription factors, displacing co-repressor TLE and recruiting additional co-activators to Wnt target genes. The activated Wnt pathway is associated to meningioma.
Paper: Molecular Genetics of Intracranial Meningiomas with Emphasis on Canonical Wnt Signalling. Nives Pećina-Šlaus, et al. Cancers (Basel). 2016 Jul;8(7):67. PMC4963809, F2
Pathway figure: Schematic illustration of the canonical Wnt signal transduction cascade
